Caption: The aspartate family pathway leading to lysine, methionine and threonine. Key enzymes and amino acids in the pathway are specified. Inserts are the relative expression level of OsDHPS, OsDAPD, OsLRK/SDH, OsCGS, OsMGL, OsTS, and OsTD in PA110 and wild-type at 5 DAF and 15 DAF. Abbreviations: AK, aspartate kinase; DHPS, dihydrodipicolinate synthase; HSD, homoserine dehydrogenase; DAPD, diaminopimelate decarboxylase; LKR, Lys-ketoglutarate reductase; SDH, saccharopine dehydrogenase; CGS, cystathionine γ-synthase; TS, threonine synthase; MGL, methionine γ-lyase; TD, threonine dehydratase. Solid arrows indicate the flow of metabolic processes. Arrows with dashed lines indicate allosteric product feedback inhibition [Modified from [, ]]
Paper: Development of high-lysine rice via endosperm-specific expression of a foreign LYSINE RICH PROTEIN gene. Xin Liu, et al. BMC Plant Biol. 2016;16:147. PMC4928333, F6
Pathway figure: The aspartate family pathway leading to lysine, methionine and threonine
